Text mining of the figure suggests these Homo sapiens genes: MAVS, BAX, IRF3, TRAF3, TBK1
Text mining of the figure suggests these Mus musculus genes: Mavs, Bax, Irf3, Traf3, Tbk1

Caption: Model of the differential subversion of type I IFN and mitochondrial apoptotic pathway by LCMV. (A) In uninfected cells, a challenging RNA virus (VSV) induces IFN-I and mitochondrial apoptosis via RIG-I/MAVS involving TRAF2, -3, and -6, TBK1, Bax, and IRF3 (). (B) In LCMV-infected cells, the IFN-I response, but not mitochondrial apoptosis, is blocked in response to superinfection. LCMV NP's 3′–5′ exoribonuclease activity may remove free viral RNA (scissors), preventing IRF3 phosphorylation, nuclear translocation, and, hence, IFN-I production. The ability of LCMV-infected cells to undergo rapid mitochondrial apoptosis via MAVS suggests that in the presence of LCMV, an unknown PRR (?) recognizes a yet undefined virus-derived pathogen-associated molecular pattern (PAMP) (?). Activation of MAVS may then result in mitochondrial apoptosis via TRAF2, -3, and -6, TBK1, Bax, and IRF3. Cyt c, cytochrome c.
Paper: Lymphocytic Choriomeningitis Virus Differentially Affects the Virus-Induced Type I Interferon Response and Mitochondrial Apoptosis Mediated by RIG-I/MAVS. Christelle Pythoud, et al. J Virol. 2015 Jun 15;89(12):6240-6250. PMC4474305, F9
Pathway figure: The differential subversion of type I IFN and mitochondrial apoptotic pathway by LCMV
